MNXR160011: O antigen group O:52 flippase

Reaction: Periplasmic O antigen group O:52 repeat unit on undecaprenyl diphosphate carrier [side 1] = Periplasmic O antigen group O:52 repeat unit on undecaprenyl diphosphate carrier [side 2]
Mass and charge balanced. Transport between compartments.

The same reaction in each source database:
- BiGG OA52F (O antigen group O:52 flippase): Periplasmic O antigen group O:52 repeat unit on undecaprenyl diphosphate carrier [periplasm] = Periplasmic O antigen group O:52 repeat unit on undecaprenyl diphosphate carrier [cytosol]
